FoxOs related signaling pathway in cancer progression and metastasis
Role of Forkhead Box Class O proteins in cancer progression and metastasis. Chang Geun Kim, et al. Semin Cancer Biol. 2018 Jun;50:142-151. PMC5794649, F2

Candidate Homo sapiens genes, from OCR of the figure and alias matching: CXCR4, PAK3, SMAD2, SMAD3, PTEN, SGK1, CDH1, ZEB1, ZEB2, CDC25A, SIRT2, CDK2, ATG7, BAD, MIR622
